PSMD13: pathway-derived functional interactions
Reactome functional interaction network. Organism: Homo sapiens.

PSMD13 acts on [catalysis] AMER1, ANAPC1, ANAPC10, ANAPC11, ANAPC15, ANAPC16, ANAPC2, ANAPC4, ANAPC5, ANAPC7, APC, APOBEC3G, AURKA, AURKB, AXIN1, AXIN2, BIRC2, BIRC3, BTRC, BUB1B, BUB3, CCDC22, CCND1, CCNE1, CCNE2, CD4, CD40, CD40LG, CDC16, CDC20, CDC23, CDC25A, CDC26, CDC27, CDC6, CDK1, CDK2, CDKN1A, CDKN1B, CFTR, CKS1B, COMMD1, COP1, CRY1, CRY2, CSNK1A1, CTNNB1, CUL1, CUL2, CUL3, CUL5, DVL1, DVL2, DVL3, EGLN1, EGLN3, ELOB, ELOC, EPAS1, FBXL7, FBXO5, FZR1, GLI1, GLI2, GLI3, GMNN, GSK3B, GTSE1, HECW1, HIF1A, HIF3A, HIVEP3, HNRNPD, ITCH, KLHL12, LIMD1, LTA, LTB, LTBR, MAD2L1, MAP3K14, MAPK6, NF1, NFE2L2, NFKB1, NFKB2, NFKBIA, NFKBIB, NFKBIE, NOTCH4, NUMB, OAZ1, OAZ2, OAZ3, ODC1, ORC1, PAK2, PER1, PER2, PLK1, PRICKLE1, PTEN, PTTG1, RB1, RBX1, REL, RELA, RELB, RNF146, ROBO3, RPS27A, RUNX2, RUNX3, SHH, SKP1, SKP2, SMURF2, SPOP, SPRED1, SUFU, TNF, TNFRSF11A, TNFRSF12A, TNFRSF13C, TNFRSF1B, TNFSF11, TNFSF12, TNFSF13B, TNFSF14, TNKS, TNKS2, TP53, TP73, TRAF2, TRAF3, UBA52, UBB, UBC, UBE2C, UBE2D1, UBE2E1, UBE2S, UBXN7, VHL, WWP1, ZSWIM8.
PSMD13 is functionally linked, without direction, to [same complex, shared input] ADRM1, NEDD8, NUB1, PAAF1, PSMA1, PSMA2, PSMA3, PSMA4, PSMA5, PSMA6, PSMA7, PSMA8, PSMB1, PSMB2, PSMB3, PSMB4, PSMB5, PSMB6, PSMB7, PSMC1, PSMC2, PSMC3, PSMC4, PSMC5, PSMC6, PSMD1, PSMD10, PSMD11, PSMD12, PSMD14, PSMD2, PSMD3, PSMD4, PSMD5, PSMD6, PSMD7, PSMD8, PSME4, RIPPLY2, SEM1, TBX6, UBD, UCHL5, USP14.